Reaction: sn-glycerol 3-phosphocholine [side 1] = sn-glycerol 3-phosphocholine [side 2]
Mass and charge balanced. Transport between compartments.
Compounds:
- sn-glycerol 3-phosphocholine (MNXM1369256; chebi:16870), C8H20NO6P, charge 0, SMILES C[N+](C)(C)CCOP(=O)([O-])OC[C@H](O)CO

The same reaction in each source database:
- BiGG: Sn-Glycero-3-phosphocholine [model boundary] = Sn-Glycero-3-phosphocholine [extracellular]
- BiGG: Sn-Glycero-3-phosphocholine [cytosol] = Sn-Glycero-3-phosphocholine [extracellular]
- BiGG: Sn-Glycero-3-phosphocholine [periplasm] = Sn-Glycero-3-phosphocholine [extracellular]
- Rhea: sn-glycerol 3-phosphocholine(out) = sn-glycerol 3-phosphocholine(in)
- ModelSEED: Glycerophosphocholine [inside] = Glycerophosphocholine [outside]
- ModelSEED: Glycerophosphocholine [outside] = Glycerophosphocholine [inside]
- VMH: sn-Glycero-3-phosphocholine [extracellular] => sn-Glycero-3-phosphocholine [cytosol]

Names: Sn-Glycero-3-phosphocholine exchange; Glycero 3 phosphocholine transport extracellular to cytosol; Glycero-3-phosphocholine transport via diffusion (extracellular to periplasm); glycero-3-phosphocholine transport via diffusion (extracellular to periplasm); G3PCtex; glycero-3-phosphocholine transport; glycero-3-phosphocholine transport via diffusion; glycero-3-phosphocholine transport (extracellular to cytosol); G3PCt

Source identifiers: BiGG EX_g3pc_e, BiGG G3PCt, BiGG G3PCtex, Rhea 32911, ModelSEED rxn08554, ModelSEED rxn13291, VMH G3PCtr
MetaNetX MNXR99874
